ATG5 (SGD:S000006070)
GO-CAM causal activity model. Organism: Saccharomyces cerevisiae S288C.

Annotated activities:
- ATG5 acts in macroautophagy (part of cellular response to potassium ion starvation) [PMID 32788210]
- ATG5 acts in cytoplasm to vacuole targeting by the Cvt pathway [PMID 10712513]
- ATG5 acts in macroautophagy [PMID 8921905]
- ATG5 acts in piecemeal microautophagy of the nucleus [PMID 18701704]
- ATG5 acts in nucleophagy [PMID 22768199]
- ATG5 acts in mitophagy [PMID 19793921]
Other statements:
- ATG5 (contributes to Atg8-family ligase activity (input phosphatidylethanolamine)) [PMID 17986448]
- ATG5 (contributes to enzyme activator activity (primary input ATG3)) [PMID 23503366]
- ATG5 (located in autophagosome) [PMID 15155809]
- ATG5 (located in cytosol) [PMID 11897782]
- ATG5 (located in cytosol) [PMID 26928762]
- ATG5 (located in membrane) [PMID 23064152]
- ATG5 (located in nucleus) [PMID 26928762]
- ATG5 (located in phagophore assembly site) [PMID 11689437]
- ATG5 (located in phagophore assembly site) [PMID 18497569]
- ATG5 (located in phagophore) [PMID 23549786]
- ATG5 (located in vacuole-isolation membrane contact site) [PMID 23549786]
- ATG5 (part of Atg12-Atg5-Atg16 complex) [PMID 11897782]